Mechanisms associated with reprogramming TAMs phenotypic drugs
Advances in tumor-associated macrophage-mediated chemotherapeutic resistance in glioma. Xuebo Liu, et al. Front Cell Dev Biol. 2025;13(NA). PMC12511076, F3

Mechanisms associated with reprogramming TAMs phenotypic drugs. CD40 is a cell surface receptor mainly expressed on antigen-presenting cells. CD40 monoclonal antibody can bind to CD40, activate downstream signaling pathways, and promote the activation and proliferation of immune cells. IL-4 is an anti-inflammatory cytokine, while IL-6 is a pro-inflammatory cytokine, which bind to IL-4R and IL-6R to activate the JAK-STAT signaling pathway respectively. STAT6 is a key transcription factor in the IL-4 signaling pathway, regulating gene expression and promotes Th2-type immune responses. STAT3 is a key transcription factor in the IL-6 signaling pathway, regulating inflammatory responses and cell proliferation. TLR recognizes pathogen-associated molecular patterns and initiates an innate immune response. CGAS senses DNA in the cytoplasm (e.g., pathogen DNA or DNA released by tumor cells) and catalyzes the production of cGAMP

Automatic matches of the figure's words to Homo sapiens gene names (unchecked): CD40, IL4R, CGAS, STAT6, STAT3
